MNXR106258: Mitochondrial Carrier (MC)

Reaction: cis-aconitate (MNXM1092518) [side 1] + 2-oxoglutarate (MNXM1368744) [side 2] = cis-aconitate (MNXM1092518) [side 2] + 2-oxoglutarate (MNXM1368744) [side 1]
Mass and charge balanced. Transport between compartments.
EC numbers: 2.A.29.7.2

The same reaction in each source database:
- BiGG r2377 (Mitochondrial Carrier (MC)): 2-Oxoglutarate [mitochondrion] + Cis-aconitate(3-); (1Z)-prop-1-ene-1,2,3-tricarboxylat [cytosol] = 2-Oxoglutarate [cytosol] + Cis-aconitate(3-); (1Z)-prop-1-ene-1,2,3-tricarboxylat [mitochondrion]
- VMH r2377: 2-Oxoglutarate [cytosol] + cis-aconitate(3-) [mitochondrion] => 2-Oxoglutarate [mitochondrion] + cis-aconitate(3-) [cytosol]
